MNXR207125: reaction in the MetaNetX namespace

Reaction: D-3-Hydroxyhexanoyl-ACP (MNXM1563639) = (2E)-Hexenoyl-ACP (MNXM1563640) + H2O (WATER)
Not balanced or not checked.

The same reaction in each source database:
- VMH r0762: D-3-Hydroxyhexanoyl-ACP => Water + (2E)-Hexenoyl-ACP
